A KEGG ortholog group

## Functional classification
* KEGG Orthology (KO) > Brite Hierarchies > Protein families: signaling and cellular processes > Lectins
* Lectins > Chitinase-like lectins

Name of this ortholog: chitinase domain-containing protein 1
KEGG ortholog K17525
Symbol: CHID1

## Genes in model organisms
* Homo sapiens (human): CHID1
* Mus musculus (house mouse): Chid1
* Drosophila melanogaster (fruit fly): CG8460
* Caenorhabditis elegans (nematode): chil-10
* Arabidopsis thaliana (thale cress): AT4G01040
* Rattus norvegicus (rat): Chid1
* Danio rerio (zebrafish): chid1
* Oryza sativa japonica (Japanese rice): 4326620

## Cross-references
* CAZy: GH18

## References
* Kzhyshkowska J et al. Novel stabilin-1 interacting chitinase-like protein (SI-CLP) is up-regulated in alternatively activated macrophages and secreted via lysosomal pathway. Blood 107:3221-8 (2006) doi:10.1182/blood-2005-07-2843
